Disabled homolog 2-interacting protein (gene DAB2IP, UniProt Q5VWQ8, HMDBP13782); also called DAB2 interaction protein, DAB2-interacting protein, ASK-interacting protein 1, DOC-2/DAB-2 interactive protein, AIP-1

Organism: Homo sapiens
Specific function: Functions as a scaffold protein implicated in the regulation of a large spectrum of both general and specialized signaling pathways. Involved in several processes such as innate immune response, inflammation and cell growth inhibition, apoptosis, cell survival, angiogenesis, cell migration and maturation. Plays also a role in cell cycle checkpoint control; reduces G1 phase cyclin levels resulting in G0/G1 cell cycle arrest. Mediates signal transduction by receptor-mediated inflammatory signals, such as the tumor necrosis factor (TNF), interferon (IFN) or lipopolysaccharide (LPS). Modulates the balance between phosphatidylinositol 3-kinase (PI3K)-AKT-mediated cell survival and apoptosis stimulated kinase (MAP3K5)-JNK signaling pathways; sequesters both AKT1 and MAP3K5 and counterbalances the activity of each kinase by modulating their phosphorylation status in response to proinflammatory stimuli. Acts as a regulator of the endoplasmic reticulum (ER) unfolded protein response (UPR) pathway; specifically involved in transduction of the ER stress-response to the JNK cascade through ERN1. Mediates TNF-alpha-induced apoptosis activation by facilitating dissociation of inhibitor 14-3-3 from MAP3K5; recruits the PP2A phosphatase complex which dephosphorylates MAP3K5 on 'Ser-966', leading to the dissociation of 13-3-3 proteins and activation of the MAP3K5-JNK signaling pathway in endothelial cells. Mediates also TNF/TRAF2-induced MAP3K5-JNK activation, while it inhibits CHUK-NF-kappa-B signaling. Acts a negative regulator in the IFN-gamma-mediated JAK-STAT signaling cascade by inhibiting smooth muscle cell (VSMCs) proliferation and intimal expansion, and thus, prevents graft arteriosclerosis (GA). Acts as a GTPase-activating protein (GAP) for the ADP ribosylation factor 6 (ARF6) and Ras. Promotes hydrolysis of the ARF6-bound GTP and thus, negatively regulates phosphatidylinositol 4,5-bisphosphate (PIP2)-dependent TLR4-TIRAP-MyD88 and NF-kappa-B signaling pathways in endothelial cells in response to lipopolysaccharides (LPS). Binds specifically to phosphatidylinositol 4-phosphate (PtdIns4P) and phosphatidylinositol 3-phosphate (PtdIns3P). In response to vascular endothelial growth factor (VEGFA), acts as a negative regulator of the VEGFR2-PI3K-mediated angiogenic signaling pathway by inhibiting endothelial cell migration and tube formation. In the developing brain, promotes both the transition from the multipolar to the bipolar stage and the radial migration of cortical neurons from the ventricular zone toward the superficial layer of the neocortex in a glial-dependent locomotion process. Probable downstream effector of the Reelin signaling pathway; promotes Purkinje cell (PC) dendrites development and formation of cerebellar synapses. Functions also as a tumor suppressor protein in prostate cancer progression; prevents cell proliferation and epithelial-to-mesenchymal transition (EMT) through activation of the glycogen synthase kinase-3 beta (GSK3B)-induced beta-catenin and inhibition of PI3K-AKT and Ras-MAPK survival downstream signaling cascades, respectively.
Domains: C2 (PF00168), RasGAP; (PF00616), DUF3498 (PF12004)

Pathways
Apoptosis (map04210); TNF signaling pathway (map04668)

Associated metabolites
Lipopolysaccharide

Gene Ontology
Biological process: innate immune response; positive regulation of protein serine/threonine kinase activity; positive regulation of apoptotic process; inflammatory response; cellular response to lipopolysaccharide; negative regulation of cell proliferation; angiogenesis; negative regulation of NF-kappaB transcription factor activity; negative regulation of transcription, DNA-dependent; negative regulation of transcription from RNA polymerase II promoter; negative regulation of angiogenesis; negative regulation of MAP kinase activity; cellular response to tumor necrosis factor; intrinsic apoptotic signaling pathway in response to endoplasmic reticulum stress; neuron projection morphogenesis; negative regulation of fibroblast proliferation; cell cycle; cellular response to interleukin-1; positive regulation of transcription from RNA polymerase II promoter; extrinsic apoptotic signaling pathway via death domain receptors; positive regulation of JNK cascade; positive regulation of JUN kinase activity; negative regulation of ERK1 and ERK2 cascade; positive regulation of protein catabolic process; negative regulation of Ras protein signal transduction; negative regulation of I-kappaB kinase/NF-kappaB cascade; activation of JUN kinase activity; positive regulation of neuron projection development; cellular response to epidermal growth factor stimulus; MAPK cascade; regulation of growth; negative regulation of protein phosphorylation; negative regulation of epithelial to mesenchymal transition; cellular protein catabolic process; I-kappaB phosphorylation; negative regulation of epithelial cell proliferation; negative regulation of phosphatidylinositol 3-kinase cascade; negative regulation of GTPase activity; negative regulation of epidermal growth factor receptor signaling pathway; negative regulation of endothelial cell migration; negative regulation of canonical Wnt receptor signaling pathway; positive regulation of protein complex assembly; negative regulation of vascular endothelial growth factor signaling pathway; positive regulation of GTPase activity; negative regulation of toll-like receptor 4 signaling pathway; cellular response to vascular endothelial growth factor stimulus; positive regulation of dendrite development; positive regulation of MAPK cascade; positive regulation of proteasomal protein catabolic process; positive regulation of cell cycle arrest; positive regulation of neuron migration; cellular response to unfolded protein; activation of MAPKKK activity; cell motility involved in cerebral cortex radial glia guided migration; endothelial cell apoptotic process; layer formation in cerebral cortex; negative regulation of cellular protein catabolic process; negative regulation of epithelial cell migration; negative regulation of G0 to G1 transition; negative regulation of phosphatidylinositol 3-kinase activity; negative regulation of protein serine/threonine kinase activity; negative regulation of vascular endothelial growth factor receptor signaling pathway; positive regulation of apoptotic signaling pathway; positive regulation of IRE1-mediated unfolded protein response; positive regulation of synapse maturation; reelin-mediated signaling pathway; regulation of GTPase activity; regulation of I-kappaB kinase/NF-kappaB signaling; regulation of p38MAPK cascade; regulation of protein-containing complex assembly; tube formation; vascular endothelial growth factor receptor-2 signaling pathway
Cellular component: cytosol; cytoplasm; plasma membrane; axon; dendrite; neuronal cell body; endocytic vesicle; AIP1-IRE1 complex; cerebellar mossy fiber; climbing fiber; neuronal cell body membrane; parallel fiber
Molecular function: protein homodimerization activity; identical protein binding; protein kinase binding; mitogen-activated protein kinase kinase kinase binding; GTPase activator activity; protein phosphatase 2A binding; kinase binding; SH3 domain binding; cadherin binding; phosphatidylinositol-3-phosphate binding; phosphatidylinositol 3-kinase binding; protein-containing complex binding; phosphatidylinositol-4-phosphate binding; signaling adaptor activity; 14-3-3 protein binding; phosphatidylinositol 3-kinase regulatory subunit binding; death receptor binding; mitogen-activated protein kinase kinase binding; vascular endothelial growth factor receptor 2 binding

References
PMID 15489334, PMID 18669648, PMID 15164053, PMID 12168954, PMID 11214970, PMID 14978793, PMID 15310755, PMID 12813029, PMID 23186163, PMID 21269460, PMID 21406692, PMID 11944990, PMID 15701637, PMID 17389591, PMID 18292600, PMID 19903888, PMID 19948740, PMID 20154697, PMID 20080667, PMID 21700930, PMID 22696229